Reaction catalysed:
- (S)-3-hydroxybutanoate + 2-oxoglutarate = (R)-2-hydroxyglutarate + acetoacetate
- 4-hydroxybutanoate + 2-oxoglutarate = (R)-2-hydroxyglutarate + succinate semialdehyde
Rhea reactions: (S)-3-hydroxybutanoate + 2-oxoglutarate = (R)-2-hydroxyglutarate + acetoacetate (RHEA:23048); 4-hydroxybutanoate + 2-oxoglutarate = (R)-2-hydroxyglutarate + succinate semialdehyde (RHEA:24734)

Swiss-Prot proteins (14 in 14 organisms):
- Aedes aegypti (Yellowfever mosquito) (Culex aegypti): AAEL003729 (Q17EN4)
- Anopheles gambiae (African malaria mosquito): AGAP006646 (Q7Q547)
- Bos taurus (Bovine): ADHFE1 (A6QP15)
- Caenorhabditis briggsae: hphd-1 (A8WTJ7)
- Caenorhabditis elegans: hphd-1 (Q9U2M4)
- Dictyostelium discoideum (Social amoeba): adhfe1 (Q54GJ7)
- Drosophila melanogaster (Fruit fly): T3dh (Q9W265)
- Drosophila pseudoobscura pseudoobscura (Fruit fly): GA17444 (Q28XT3)
- Homo sapiens (Human): ADHFE1 (Q8IWW8)
- Mus musculus (Mouse): Adhfe1 (Q8R0N6)
- Pongo abelii (Sumatran orangutan) (Pongo pygmaeus abelii): ADHFE1 (Q5RF11)
- Rattus norvegicus (Rat): Adhfe1 (Q4QQW3)
- Xenopus laevis (African clawed frog): adhfe1 (Q08B39)
- Xenopus tropicalis (Western clawed frog) (Silurana tropicalis): adhfe1 (Q6P371)

This is EC 1.1.99.24, hydroxyacid-oxoacid transhydrogenase.
Class: Oxidoreductases (EC 1.-.-.-) > Acting on the CH-OH group of donors (EC 1.1.-.-) > With other acceptors (EC 1.1.99.-)
